2-Methoxyestradiol-17beta (cpd03147) in ModelSEED biochemistry

formula C19H26O3, charge 0, mass 302.0; SMILES COc1cc2c(cc1O)CC[C@@H]1[C@@H]2CC[C@]2(C)[C@@H](O)CC[C@@H]12; InChIKey CQOQDQWUFQDJMK-SSTWWWIQSA-N

Synonyms: 1,3,5(10)-ESTRATRIEN-2,3,17-BETA-TRIOL 2-METHYL ETHER; 2-Hydroxyestradol 2-methyl ether; 2-Methoxy-17beta-estradiol; 2-methoxy-17beta-estradiol; 2-methoxyestra-1,3,5(10)-triene-3,17beta-diol; Panzem

KEGG C05302; ChEBI 28955

Formed in:
- S-Adenosyl-L-methionine + 2-OH-Estradiol <=> S-Adenosyl-homocysteine + H+ + 2-Methoxyestradiol-17beta (rxn03260, EC 2.1.1.6)
Consumed in:
- 3-phosphoadenylylsulfate + 2-Methoxyestradiol-17beta <=> Adenosine 3-5-bisphosphate + H+ + 2-Methoxyestradiol-17beta 3-sulfate (rxn00387, EC 2.8.2.15)
- UDPglucuronate + 2-Methoxyestradiol-17beta => UDP + H+ + 2-Methoxy-estradiol-17beta 3-glucuronide (rxn03026, EC 2.4.1.17)